Q6GMX6
Organism: Homo sapiens

Complexes listed under this subunit:
A2NUT2, Q6GMX6 [PDB; PDB:3zl4]
Q0KKI6, Q6GMX6 [PDB; PDB:4lkx]
Q6GMX6, Q8TCD0 [PDB; PDB:6dc4]
Q6GMX4 x4, Q6GMX6 x4 [PDB; PDB:4d9l]
Q6GMX6 x3, Q6P5S8 x3 [PDB; PDB:6al4]
IL2 x4, Q6GMX6 x4, Q6IPQ0 x4 [PDB; PDB:5utz]
EPOR x3, Q6GMX6 x3, Q7Z3Y4 x3 [PDB; PDB:2jix]
Q6GMX6 x4, Q8N355 x4 [PDB; PDB:4fqq, PDB:6vpy]
Q6GMX6 x2, Q7Z3Y4 x2 [PDB; PDB:5vsi, PDB:5vr9]
Q6GMX6 x4 [PDB; PDB:4npy, PDB:4qhm, PDB:4qhl, PDB:1za6, PDB:4qhk]